Spag9 (MGI:MGI:1918084)
GO-CAM causal activity model. Organism: Mus musculus.

Annotated activities:
- Spag9 has JUN kinase binding [direct assay: PMID 12391307, PMID 15767678]
- Spag9 has MAP kinase scaffold activity [direct assay: PMID 15767678]
- Spag9 has identical protein binding; input Spag9 [physical interaction: PMID 15767678]
- Spag9 has kinesin binding [direct assay: PMID 15767678]
- Spag9 has mitogen-activated protein kinase p38 binding [direct assay: PMID 12391307]
- Spag9 acts causally upstream of or within JNK cascade [direct assay: PMID 12391307]
- Spag9 acts causally upstream of or within retrograde transport, endosome to Golgi [sequence orthology: GO_REF:0000008]
- Spag9 acts causally upstream of or within positive regulation of neuron differentiation [mutant phenotype: PMID 19244314]
- Spag9 acts causally upstream of or within striated muscle cell differentiation [genetic interaction: PMID 20160094]
- Spag9 acts causally upstream of or within positive regulation of MAPK cascade [genetic interaction: PMID 20004020]
- Spag9 has protein binding; input Map3k5 [physical interaction: PMID 15767678]
- Spag9 has protein binding [physical interaction: PMID 12391307]
- Spag9 has protein binding; input Pikfyve [physical interaction: PMID 19056739]
Other statements:
- Spag9 (located in cytoplasm) [direct assay: PMID 15767678]
- Spag9 (located in perinuclear region of cytoplasm) [direct assay: PMID 19056739]